One subsystem of Moore2023 - Gloeocapsopsis dulcis model  (BioModels MODEL2303050001), a genome-scale metabolic model of Gloeocapsopsis dulcis: 2 reactions.
The model assigns no subsystems; reactions are grouped by the KEGG pathway of their KEGG reaction, so a group may be only a fragment of its pathway.

1. alanine racemase, EC 5.1.1.1
   L-Alanine <=> D-Alanine  (cytosol)

2. D-AlanineD-Alanine ligase (ADP-forming), EC 6.3.2.4
   ATP + 2 D-Alanine => ADP + Phosphate + H+ + Ala-Ala  (cytosol)

Subsystem: D-Alanine metabolism